A KEGG ortholog group

## Reactions catalysed
2-Oxoglutarate + Thiamin diphosphate <=> 3-Carboxy-1-hydroxypropyl-ThPP + CO2 (R00621)
2-Oxoglutarate + Enzyme N6-(lipoyl)lysine <=> [Dihydrolipoyllysine-residue succinyltransferase] S-succinyldihydrolipoyllysine + CO2 (R01700)
3-Carboxy-1-hydroxypropyl-ThPP + Enzyme N6-(lipoyl)lysine <=> [Dihydrolipoyllysine-residue succinyltransferase] S-succinyldihydrolipoyllysine + Thiamin diphosphate (R03316)
2-Oxoglutarate + CoA + NAD+ <=> Succinyl-CoA + CO2 + NADH + H+ (R08549)

## Pathways
Citrate cycle (TCA cycle) (map00020)
Lipoic acid metabolism (map00785)
Metabolic pathways (map01100)
Biosynthesis of secondary metabolites (map01110)
Microbial metabolism in diverse environments (map01120)
Carbon metabolism (map01200)
2-Oxocarboxylic acid metabolism (map01210)

## Modules
Citrate cycle (TCA cycle, Krebs cycle) (M00009)
Citrate cycle, second carbon oxidation, 2-oxoglutarate => oxaloacetate (M00011)

## Diseases
Diseases of the tricarboxylic acid cycle (H01022)
Alpha-ketoglutarate dehydrogenase complex deficiency (H02006)
Yoon-Bellen neurodevelopmental syndrome (H02562)

## Functional classification
Enzymes > 1. Oxidoreductases > 1.2  Acting on the aldehyde or oxo group of donors > 1.2.4  With a disulfide as acceptor > 1.2.4.2  oxoglutarate dehydrogenase (succinyl-transferring)
Enzymes of 2-oxocarboxylic acid metabolism [br01601.html] > 2-Oxoacid oxidizing enzymes

Name of this ortholog: 2-oxoglutarate dehydrogenase E1 component
KEGG ortholog K00164
Symbol: OGDH, sucA
EC: 1.2.4.2

## Genes in model organisms
Homo sapiens (human): OGDH, OGDHL
Mus musculus (house mouse): Ogdh, Ogdhl
Drosophila melanogaster (fruit fly): Ogdh, CG33791
Caenorhabditis elegans (nematode): ogdh-1
Saccharomyces cerevisiae (budding yeast): KGD1
Arabidopsis thaliana (thale cress): AT3G55410, AT5G65750
Escherichia coli K-12 MG1655: sucA
Bacillus subtilis subsp. subtilis 168: sucA
Rattus norvegicus (rat): Ogdhl, Ogdh
Danio rerio (zebrafish): ogdhl, ogdha, ogdhb
Schizosaccharomyces pombe (fission yeast): kgd1
Oryza sativa japonica (Japanese rice): 4335673, 4344403
Pseudomonas aeruginosa PAO1: sucA

## Cross-references
COG: COG0567
GO: 0004591

## References
Shi Q et al. Reduction in the E2k subunit of the alpha-ketoglutarate dehydrogenase complex has effects independent of complex activity. J Biol Chem 280:10888-96 (2005) doi:10.1074/jbc.M409064200
Repetto B and Tzagoloff A. Structure and regulation of KGD1, the structural gene for yeast alpha-ketoglutarate dehydrogenase. Mol Cell Biol 9:2695-705 (1989) PMID:2503710
